Organism: Corynebacterium diphtheriae (strain ATCC 700971 / NCTC 13129 / Biotype gravis)

Sub-pathway: (S)-tetrahydrodipicolinate from L-aspartate
Step 3 of 4: 4-hydroxy-tetrahydrodipicolinate synthase, gene dapA (DIP1464), UniProt Q6NGP4, EC 4.3.3.7
  L-aspartate 4-semialdehyde + pyruvate = (2S,4S)-4-hydroxy-2,3,4,5-tetrahydrodipicolinate + H2O + H(+) [RHEA:34171]
  Location: Cytoplasm
  Evidence for the pathway: by sequence model
Step 4 of 4: 4-hydroxy-tetrahydrodipicolinate reductase, gene dapB (DIP1466), UniProt Q6NGP2, EC 1.17.1.8
  (S)-2,3,4,5-tetrahydrodipicolinate + NAD(+) + H2O = (2S,4S)-4-hydroxy-2,3,4,5-tetrahydrodipicolinate + NADH + H(+) [RHEA:35323]
  (S)-2,3,4,5-tetrahydrodipicolinate + NADP(+) + H2O = (2S,4S)-4-hydroxy-2,3,4,5-tetrahydrodipicolinate + NADPH + H(+) [RHEA:35331]
  Location: Cytoplasm
  Evidence for the pathway: by sequence model

Pathway: L-lysine biosynthesis via DAP pathway (amino-acid biosynthesis) in Corynebacterium diphtheriae (strain ATCC 700971 / NCTC 13129 / Biotype gravis).
